fullerene C60
Homo sapiens, Comparative Toxicogenomics Database, MeSH C069837

Fullerene C60 analog results in increased expression of protein:
- CDKN1A, CDKN2A (PMID 20045429)

Fullerene C60 analog results in increased cleavage of protein:
- CASP3 (PMID 18926839)

Fullerene C60 metabolite results in increased activity of protein:
- CASP3 (PMID 22108244)

Fullerene C60 metabolite results in decreased activity of protein:
- CAT (PMID 22108244)

Fullerene C60 analog results in decreased expression of mRNA:
- HERC5 (PMID 20045429)

Fullerene C60 analog results in decreased expression of protein:
- HERC5 (PMID 20045429)

Interactions in context:
- fullerene C60 analog results in increased phosphorylation of and results in increased expression of TP53 protein (PMID 20045429)

Effects on cell and tissue processes:
- fullerene C60 results in increased cellular response to DNA damage stimulus, in Hep G2 Cells (PMID 24121055)
